EC 1.4.3.1: D-aspartate oxidase (BRENDA) (part 2 of 4)
Reaction: D-Aspartate + H2O + O2 = oxaloacetate + NH3 + H2O2
Source tissue in Mus musculus: brain [D'Aniello 1993a, Florio 2017, Han 2015, Sacchi 2017]; kidney [D'Aniello 1993a, Katane 2007b, Katane 2008]; liver [D'Aniello 1993a, Katane 2010c]; muscle [D'Aniello 1993a]; retina [Huang 2008, Katane 2010c]; adrenal gland (adrenal cortex and adrenal medulla epinephrine cells) [Katane 2010c]; brain (cerebellar cortex Bergmann glia) [Katane 2010c]; hippocampus [Katane 2010c, Florio 2017, Cristino 2015]; kidney (in Bowman's capsule, renal thin limbs of Henle's loop) [Katane 2010c]; Leydig cell [Katane 2010c]; development-related patterns of D-Asp expression differ among various mammalian tissues, overview [Katane 2010c]; pituitary gland (intermediate lobe) [Katane 2010c]; testis [Katane 2010c]; thyroid gland with about 80 units/mg thyroid enzyme activity [Topo 2010]; brain cortex [Florio 2017, Cristino 2015]; cerebellum [Florio 2017, Han 2015]; prefrontal cortex [Florio 2017]; striatum [Florio 2017]; cerebral cortex [Han 2015]; hypothalamus [Han 2015]; medulla oblongata [Han 2015]; pineal gland [Han 2015]; pituitary gland [Han 2015]
Variants in Mus musculus: R216A (mutant with significantly reduced activity) [Katane 2007b]; R216E (mutant with significantly reduced activity) [Katane 2007b]; R216L (mutant with significantly reduced activity) [Katane 2007b]; R216M (mutant with significantly reduced activity) [Katane 2007b]; R237A (mutant with significantly reduced activity) [Katane 2007b]; R237E (mutant with significantly reduced activity) [Katane 2007b]; R237Y (mutant with significantly reduced activity) [Katane 2007b]; S308A (has a significantly higher catalytic efficiency towards D-Asp and N-methyl-D-Asp, and a higher affinity for FAD compared to the wild type enzyme) [Katane 2008]; S308G (has a significantly higher catalytic efficiency towards D-Asp and N-methyl-D-Asp, and a higher affinity for FAD compared to the wild type enzyme) [Katane 2008]; S308Y (has a significantly lower catalytic efficiency towards D-Asp and N-methyl-D-Asp, and a lower affinity for FAD compared to the wild type enzyme) [Katane 2008]; R237A (site-directed mutagenesis, active site mutant, shows reduced binding of inhibitor thiolactomycin compared to the wild-type enzyme) [Katane 2010a]; intense D-Asp immunoreactivity is observed in the intermediate lobe of the pituitary gland of the DDO-deficient mice, phenotype of DDO-deficient mice, detailed overview [Katane 2010c]; R216X (activities of mouse DDO against acidic D-amino acids are virtually extinguished or significantly reduced by replacements of the Arg216 residue with other amino acid residues) [Katane 2010c]; R237X (activities of mouse DDO against acidic D-amino acids are virtually extinguished or significantly reduced by replacements of the Arg237 residue with other amino acid residues) [Katane 2010c]; S308G (the mutation results in lack of a side-chain OH group at position 308, and increases mutant enzyme catalytic efficiency against D-Asp and NMDA to about 7-10times higher than that of the wild-type enzyme. Moreover, the dissociation-constant value for FAD of this Gly-substitution mutant is significantly lower than that of the wild-type enzyme, suggesting that it has enhanced ability to bind to FAD) [Katane 2010c]
Subunits in Mus musculus: x * 37000-38000 [Katane 2010c]; three-dimensional structure by homology-modeling [Katane 2010c]; tetramer (4 * 41700, calculated from sequence, His-tagged protein) [Katane 2018]
Molecular weight in Mus musculus: 37620 Da (calculated from amino acid sequence) [Katane 2007b]; 146000 Da (PAGE) [Katane 2018]
pH optimum in Mus musculus: 8.3 (assay at) [Katane 2010a]
pH range in Mus musculus: 8.3-11 [Katane 2018]
Temperature optimum in Mus musculus: 37 °C (assay at) [Katane 2010a]; 45 °C [Katane 2018]
Cloning in Mus musculus: expressed in Escherichia coli strains BL21(DE3)pLysS and JM 109 [Katane 2007b]; expressed in Escherichia coli strain BL21(DE3)pLysS [Katane 2008]; expression of GST-tagged, N-terminally His-tagged, and S-tagged DDO [Katane 2010a]; from kidney, expressed in Escherichia coli [Katane 2010c]; expressed in Escherichia coli BL21(DE3) pLysS cells [Katane 2015a]; expression in Escherichia coli [Katane 2018, Puggioni 2020]
Purification in Mus musculus: His GraviTrap column chromatography [Katane 2008, Katane 2015a]; recombinant enzyme from Escherichia coli [Katane 2010c]; recombinant protein, purified to homogeneity from the soluble fraction by HiTrap chelating chromatography [Puggioni 2020]
Application in Mus musculus: drug development (a DDO inhibitor that augments brain D-Asp levels can be a potent antipsychotic drug for the treatment of NMDA receptor-related disease) [Katane 2010c]
Names used in Mus musculus: D-Asp oxidase [Katane 2007b, Katane 2015a]; DASPO [Katane 2007b, Katane 2008, Katane 2015a, Puggioni 2020]; DAO [Katane 2010a]; DDO [Katane 2010a, Katane 2010c, Katane 2015a, Florio 2017, Han 2015, Cristino 2015, Sacchi 2017, Puggioni 2020]; D-AspO [Topo 2010]
KM (mM) in Mus musculus: 7.5 D-Aspartate pH not specified in the publication, temperature not specified in the publication [Topo 2010]
kcat/KM Value [1/(mM*s)] in Mus musculus: 1.354 (at pH 8.3 and 37°C) [Katane 2015a]

Protein in Vanrija humicola: studied in [Yamada 1996, Takahashi 2005, Katane 2010c, Kato 2012]; DDO (Q75WF1) [Takahashi 2004, Takahashi 2016]; DDO (Q75WF1) (i.e. Asterotremella humicola) [Takahashi 2009]
Natural substrates and products in Vanrija humicola: D-aspartate + H2O + O2 -> oxaloacetate + NH3 + H2O2 [Yamada 1996, Katane 2010c, Kato 2012]; D-aspartate + H2O + O2 -> oxaloacetate + NH3 + H2O2 (DASPO plays an essential role in the assimilation of D-aspartate and acts as a detoxifying agent for D-aspartate. In the wild-type strain, the induction of ChDASPO activity strictly depends on the presence of D-aspartate and is little affected by the copresence of ammonium chloride, but it is significantly reduced by the copresence of both glucose and ammonium chloride, which, however, did not abolish the induction, allowing considerable expression of ChDASPO) [Takahashi 2005]; D-Asp + H2O + O2 -> oxaloacetate + NH3 + H2O2 [Takahashi 2009]; D-Asp + H2O + O2 -> oxaloacetate + NH3 + H2O2 (the enzyme shows high activity only with D-aspartate) [Takahashi 2016]
Substrates and products in Vanrija humicola: D-glutamate + H2O + O2 -> 2-oxoglutarate + NH3 + H2O2 [Yamada 1996, Takahashi 2004]; N-methyl-D-aspartate + H2O + O2 -> oxaloacetate + CH3NH2 + H2O2 [Yamada 1996]; D-aspartate + H2O + O2 -> oxaloacetate + NH3 + H2O2 [Takahashi 2004]; N-methyl-D-aspartate + H2O + O2 -> oxaloacetate + methylamine + H2O2 [Takahashi 2004]; D-Asp + H2O + O2 -> oxaloacetate + NH3 + H2O2 (arginine residue 243 is possibly involved in the substrate recognition, active site model, overview) [Takahashi 2009]; D-Glu + H2O + O2 -> 2-oxoglutarate + NH3 + H2O2 [Takahashi 2009]; substrate specificities of wild-type and mutants DDOs, overview [Takahashi 2009]; N-methyl-D-Asp + H2O + O2 -> oxaloacetate + methylamine + H2O2 [Takahashi 2009]; D-alanine + H2O + O2 -> ? (low catalytic efficiency with D-alanine) [Kato 2012]; D-Asn + H2O + O2 -> 2-oxosuccinamic acid + NH3 + H2O2 (low activity) [Takahashi 2016]; D-Asn + H2O + O2 -> ? + NH3 + H2O2 (substrate for mutant enzyme H56N) [Takahashi 2016]; D-Gln + H2O + O2 -> ? + NH3 + H2O2 (substrate for mutant enzymes H56A and H56N) [Takahashi 2016]; D-Glu + H2O + O2 -> 2-oxoglutarate + NH3 + H2O2 (low activity) [Takahashi 2016]; D-Leu + H2O + O2 -> ? + NH3 + H2O2 (substrate for mutant enzyme H56N) [Takahashi 2016]; D-Met + H2O + O2 -> 4-(methylsulfonyl)-2-oxobutanoate + NH3 + H2O2 (substrate for mutant enzymes H56A and H56N) [Takahashi 2016]; D-Phe + H2O + O2 -> ? + NH3 + H2O2 (substrate for mutant enzymes H56A and H56N) [Takahashi 2016]; no activity with D-Ala, D-Ser, D-Pro, D-Val, D-Thr, D-Ile, D-Leu, D-Gln, D-Met, D-Phe, D-Tyr, D-Trp, D-Lys, D-His, D-Arg, and Gly [Takahashi 2016]
Cofactors in Vanrija humicola: FAD [Yamada 1996, Kato 2012]; FAD (one molecule of FAD is noncovalently bound to one molecule of DDO, the enzyme contains a FAD-binding consensus sequence Gly-X-Gly-X-X-Gly) [Katane 2010c]
Inhibitors (-) in Vanrija humicola: D-malate (competitive inhibitor, at 20 mM 34% inhibition) [Yamada 1996]; malonate (competitive inhibitor, at 20 mM 53% inhibition) [Yamada 1996]; meso-tartrate (9% inhibition at 20 mM) [Yamada 1996]; D-malate (33% inhibition) [Takahashi 2004]; malonate (60% inhibition) [Takahashi 2004]; malonate [Katane 2010c]; meso-tartrate [Katane 2010c]; thiolactomycin [Katane 2010c]; D-malate (87.8% residual activity at 10 mM) [Takahashi 2016]; malonate (62.1% residual activity at 10 mM) [Takahashi 2016]; not inhibited by 10 mM meso-tartrate, benzoate, anthranilate, and crotonate [Takahashi 2016]
Ki in Vanrija humicola: 5.4 mM for malonate [Yamada 1996]; 13.3 mM for D-malate [Yamada 1996]; 61 mM for meso-tartrate [Yamada 1996]
KM in Vanrija humicola: 3.7 mM for D-Aspartate [Yamada 1996]; 28 mM for N-Methyl-D-aspartate [Yamada 1996]; 152 mM for D-glutamate [Yamada 1996]; 2.9 mM for D-Aspartate (37°C, pH 7.5) [Takahashi 2004]; 62.6 mM for D-glutamate (37°C, pH 7.5) [Takahashi 2004]; 85.3 mM for N-Methyl-D-aspartate (37°C, pH 7.5) [Takahashi 2004]; kinetics of wild-type and mutant enzymes, overview [Takahashi 2009]; 1 mM for D-Asp (pH 7.0, 20°C, recombinant mutant R243D) [Takahashi 2009]; 2 mM for D-Asp (pH 7.0, 20°C, recombinant mutant R243E) [Takahashi 2009]; 2.5 mM for D-Asp (pH 7.0, 20°C, recombinant wild-type enzyme) [Takahashi 2009]; 2.6 mM for D-Glu (pH 7.0, 20°C, recombinant wild-type enzyme) [Takahashi 2009]; 3.8 mM for D-Asp (pH 7.0, 20°C, recombinant mutant R243M) [Takahashi 2009]; 10.3 mM for D-Asp (pH 7.0, 20°C, recombinant mutant R243K) [Takahashi 2009]; 13.4 mM for D-Asp (pH 7.0, 20°C, recombinant mutant R243A) [Takahashi 2009]; 15.7 mM for N-methyl-D-Asp (pH 7.0, 20°C, recombinant wild-type enzyme) [Takahashi 2009]; 27.9 mM for N-methyl-D-Asp (pH 7.0, 20°C, recombinant wild-type enzyme) [Takahashi 2009]; 106 mM for D-Glu (pH 7.0, 20°C, recombinant wild-type enzyme) [Takahashi 2009]; 1.3 mM for D-Aspartate (pH and temperature not specified in the publication) [Kato 2012]; 742 mM for D-alanine (pH and temperature not specified in the publication) [Kato 2012]; 2.5 mM for D-Asp (wild type enzyme, at pH 7.5 and 37°C) [Takahashi 2016]; 8.5 mM for D-Met (mutant enzyme H56A, at pH 7.5 and 37°C) [Takahashi 2016]; 8.8 mM for D-Leu (mutant enzyme H56N, at pH 7.5 and 37°C) [Takahashi 2016]; 14.3 mM for D-Phe (mutant enzyme H56A, at pH 7.5 and 37°C) [Takahashi 2016]; 21 mM for D-Gln (mutant enzyme H56N, at pH 7.5 and 37°C) [Takahashi 2016]; 31.8 mM for D-Met (mutant enzyme H56N, at pH 7.5 and 37°C) [Takahashi 2016]; 34.8 mM for D-Phe (mutant enzyme H56N, at pH 7.5 and 37°C) [Takahashi 2016]; 39.4 mM for D-Gln (mutant enzyme H56A, at pH 7.5 and 37°C) [Takahashi 2016]; 83.4 mM for D-Asn (mutant enzyme H56N, at pH 7.5 and 37°C) [Takahashi 2016]; 106 mM for D-Glu (wild type enzyme, at pH 7.5 and 37°C) [Takahashi 2016]
kcat in Vanrija humicola: 2 s-1 for D-glutamate (37°C, pH 7.5) [Takahashi 2004]; 38.1 s-1 for N-Methyl-D-aspartate (37°C, pH 7.5) [Takahashi 2004]; 82.6 s-1 for D-Aspartate (37°C, pH 7.5) [Takahashi 2004]; 1.3 s-1 for D-Asp (pH 7.0, 20°C, recombinant mutant R243E) [Takahashi 2009]; 1.4 s-1 for D-Asp (pH 7.0, 20°C, recombinant mutant R243K) [Takahashi 2009]; 62.6 s-1 for D-Asp (pH 7.0, 20°C, recombinant mutant R243M) [Takahashi 2009]; 74.5 s-1 for D-Asp (pH 7.0, 20°C, recombinant wild-type enzyme) [Takahashi 2009]; 121 s-1 for D-Asp (pH 7.0, 20°C, recombinant mutant R243D) [Takahashi 2009]; 1.62 s-1 for D-alanine (pH and temperature not specified in the publication) [Kato 2012]; 27.9 s-1 for D-Aspartate (pH and temperature not specified in the publication) [Kato 2012]; 0.7 s-1 for D-Leu (mutant enzyme H56N, at pH 7.5 and 37°C) [Takahashi 2016]; 2.2 s-1 for D-Gln (mutant enzyme H56A, at pH 7.5 and 37°C) [Takahashi 2016]; 2.6 s-1 for D-Glu (wild type enzyme, at pH 7.5 and 37°C) [Takahashi 2016]; 3.1 s-1 for D-Phe (mutant enzyme H56A, at pH 7.5 and 37°C) [Takahashi 2016]; 3.9 s-1 for D-Asn (mutant enzyme H56N, at pH 7.5 and 37°C) [Takahashi 2016]; 4 s-1 for D-Met (mutant enzyme H56N, at pH 7.5 and 37°C) [Takahashi 2016]; 4.1 s-1 for D-Phe (mutant enzyme H56N, at pH 7.5 and 37°C) [Takahashi 2016]; 4.5 s-1 for D-Gln (mutant enzyme H56N, at pH 7.5 and 37°C) [Takahashi 2016]; 11.5 s-1 for D-Met (mutant enzyme H56A, at pH 7.5 and 37°C) [Takahashi 2016]; 74.5 s-1 for D-Asp (wild type enzyme, at pH 7.5 and 37°C) [Takahashi 2016]
kcat/KM in Vanrija humicola: 24 mM-1 s-1 for D-Glu (pH 7.0, 20°C, recombinant wild-type enzyme) [Takahashi 2009]; 136 mM-1 s-1 for D-Asp (pH 7.0, 20°C, recombinant mutant R243K) [Takahashi 2009]; 562 mM-1 s-1 for N-methyl-D-Asp (pH 7.0, 20°C, recombinant wild-type enzyme) [Takahashi 2009]; 650 mM-1 s-1 for D-Asp (pH 7.0, 20°C, recombinant mutant R243E) [Takahashi 2009]; 16500 mM-1 s-1 for D-Asp (pH 7.0, 20°C, recombinant mutant R243M) [Takahashi 2009]; 29800 mM-1 s-1 for D-Asp (pH 7.0, 20°C, recombinant wild-type enzyme) [Takahashi 2009]; 121000 mM-1 s-1 for D-Asp (pH 7.0, 20°C, recombinant mutant R243D) [Takahashi 2009]; 0.024 mM-1 s-1 for D-Glu (wild type enzyme, at pH 7.5 and 37°C) [Takahashi 2016]; 0.047 mM-1 s-1 for D-Asn (mutant enzyme H56N, at pH 7.5 and 37°C) [Takahashi 2016]; 0.055 mM-1 s-1 for D-Gln (mutant enzyme H56A, at pH 7.5 and 37°C) [Takahashi 2016]; 0.074 mM-1 s-1 for D-Leu (mutant enzyme H56N, at pH 7.5 and 37°C) [Takahashi 2016]; 0.119 mM-1 s-1 for D-Phe (mutant enzyme H56N, at pH 7.5 and 37°C) [Takahashi 2016]; 0.125 mM-1 s-1 for D-Met (mutant enzyme H56N, at pH 7.5 and 37°C) [Takahashi 2016]; 0.213 mM-1 s-1 for D-Gln (mutant enzyme H56N, at pH 7.5 and 37°C) [Takahashi 2016]; 0.218 mM-1 s-1 for D-Phe (mutant enzyme H56A, at pH 7.5 and 37°C) [Takahashi 2016]; 1.35 mM-1 s-1 for D-Met (mutant enzyme H56A, at pH 7.5 and 37°C) [Takahashi 2016]; 29.8 mM-1 s-1 for D-Asp (wild type enzyme, at pH 7.5 and 37°C) [Takahashi 2016]
Specific activity in Vanrija humicola: 76.1 µmol/min/mg [Yamada 1996]; 123 µmol/min/mg [Takahashi 2004]; mutant activities with D-Ala and D-Arg, overview [Takahashi 2009]; 0.04 µmol/min/mg (pH 7.0, 20°C, purified recombinant mutant R243E, substrate N-methyl-D-Asp) [Takahashi 2009]; 0.04 µmol/min/mg (pH 7.0, 20°C, purified recombinant mutant R243K, substrate N-methyl-D-Asp) [Takahashi 2009]; 0.09 µmol/min/mg (pH 7.0, 20°C, purified recombinant mutant R243A, substrate D-Asp) [Takahashi 2009]; 0.5 µmol/min/mg (pH 7.0, 20°C, purified recombinant mutant R243K, substrate D-Glu) [Takahashi 2009]; 1 µmol/min/mg (pH 7.0, 20°C, purified recombinant mutant R243E, substrate D-Glu) [Takahashi 2009]; 1.2 µmol/min/mg (pH 7.0, 20°C, purified recombinant mutant R243D, substrate N-methyl-D-Asp) [Takahashi 2009]; 1.5 µmol/min/mg (pH 7.0, 20°C, purified recombinant mutant R243K, substrate D-Asp) [Takahashi 2009]; 1.6 µmol/min/mg (pH 7.0, 20°C, purified recombinant wild-type enzyme, substrate D-Glu) [Takahashi 2009]; 1.9 µmol/min/mg (pH 7.0, 20°C, purified recombinant mutant R243E, substrate D-Asp) [Takahashi 2009]; 9.2 µmol/min/mg (pH 7.0, 20°C, purified recombinant wild-type enzyme, substrate N-methyl-D-Asp) [Takahashi 2009]; 13.1 µmol/min/mg (pH 7.0, 20°C, purified recombinant mutant R243M, substrate D-Glu) [Takahashi 2009]; 18.5 µmol/min/mg (pH 7.0, 20°C, purified recombinant mutant R243D, substrate D-Glu) [Takahashi 2009]; 86 µmol/min/mg (pH 7.0, 20°C, purified recombinant mutant R243M, substrate D-Asp) [Takahashi 2009]; 93.7 µmol/min/mg (pH 7.0, 20°C, purified recombinant wild-type enzyme, substrate D-Asp) [Takahashi 2009]; 181 µmol/min/mg (pH 7.0, 20°C, purified recombinant mutant R243D, substrate D-Asp) [Takahashi 2009]
Variants in Vanrija humicola: R243A (site-directed mutagenesis, inactive mutant) [Takahashi 2009]; R243D (site-directed mutagenesis, the mutant exhibits different spectral features of bound flavin from that of the wild-type enzyme. R243D exhibits approximately 2fold higher DDO activity than that of the wild-type with a high substrate specificity to D-aspartate. Kinetic analysis shows that R243D mutant has a 2.5fold lower Km and a 1.6fold higher kcat for D-aspartate compared to the wild-type enzyme, resulting in approximately 4fold higher catalytic efficiency) [Takahashi 2009]; R243E (site-directed mutagenesis, the mutant exhibits different spectral features of bound flavin from that of the wild-type enzyme and displays lower DDO activity. The mutant also oxidizes the substrates of DAO, D-Ala and D-Arg, albeit with very low activities) [Takahashi 2009]; R243K (site-directed mutagenesis, the mutant exhibits different spectral features of bound flavin from that of the wild-type enzyme and displays lower DDO activity) [Takahashi 2009]; R243M (site-directed mutagenesis, the mutant exhibits different spectral features of bound flavin from that of the wild-type enzyme and displays lower DDO activity. The mutant also oxidizes the substrates of DAO, D-Ala and D-Arg, albeit with very low activities) [Takahashi 2009]; H56A (the mutant exhibits no significant activity toward acidic D-amino acids) [Takahashi 2016]; H56A (the mutant gains the ability to utilize neutral D-amino acids as substrates, such as D-methionine, D-phenylalanine and D-glutamine) [Takahashi 2016]; H56D (the mutant exhibits no significant activity toward acidic D-amino acids) [Takahashi 2016]; H56F (the mutant exhibits no significant activity toward acidic D-amino acids) [Takahashi 2016]; H56K (the mutant exhibits no significant activity toward acidic D-amino acids) [Takahashi 2016]; H56N (the mutant exhibits no significant activity toward acidic D-amino acids) [Takahashi 2016]; H56N (the mutant gains the ability to utilize neutral D-amino acids as substrates, such as D-methionine, D-phenylalanine and D-glutamine) [Takahashi 2016]
Subunits in Vanrija humicola: homotetramer (gel filtration) [Yamada 1996]; tetramer (4 * 40000, SDS-PAGE) [Takahashi 2004]; tetramer (4 * 39459, deduced from nucleotide sequence) [Takahashi 2004]; homotetramer (4 * 37000-38000) [Katane 2010c]; three-dimensional model of ChDDO, comparison with the crystal structure of a yeast Rhodotorula gracilis D-amino acid oxidase, EC 1.4.3.3 [Takahashi 2009]; x * 40000, SDS-PAGE [Takahashi 2016]
Molecular weight in Vanrija humicola: 40000 Da (SDS-PAGE) [Yamada 1996]; 39459 Da (4 * 39459, deduced from nucleotide sequence) [Takahashi 2004]; 40000 Da (4 * 40000, SDS-PAGE) [Takahashi 2004]; 164000 Da (gel filtration) [Takahashi 2004]
pH optimum in Vanrija humicola: 7.5 [Yamada 1996, Takahashi 2004]; 7 (assay at) [Takahashi 2009]
Temperature optimum in Vanrija humicola: 33-37 °C [Yamada 1996]; 37 °C [Takahashi 2004]; 20 °C (assay at) [Takahashi 2009]
Thermal stability in Vanrija humicola: 40 °C (little loss of activity) [Takahashi 2004]; 60 °C (complete loss of activity) [Takahashi 2004]
Cloning in Vanrija humicola: expression in Escherichia coli [Takahashi 2004]; expression of His-tagged wild-type and mutant DDOs in Escherichia coli strain Rosetta (DE3) [Takahashi 2009]; expressed in Escherichia coli BL21(DE3) cells [Takahashi 2016]
Purification in Vanrija humicola: recombinant chDDO, ammonium sulfate, Butyl-Sepharose, SP-Sepharose [Takahashi 2004]; recombinant enzyme [Katane 2010c]; recombinant His-tagged wild-type and mutant DDOs from Escherichia coli strain Rosetta (DE3) by metal affinity chromatography and gel filtration [Takahashi 2009]
Names used in Vanrija humicola: ChDDO [Takahashi 2004]; ChDASPO [Takahashi 2005]; DDO [Katane 2010c, Takahashi 2009, Kato 2012, Takahashi 2016]

Protein in Caenorhabditis elegans: at least two genes encoding functional DASPOs (C47Ap and F18Ep). The two DASPOs differ in their substrate specificities and possibly also in their subcellular localization [Katane 2007a]; gene C47Ap encoding isozyme DDO-1, gene F18Ep encoding isozyme DDO-2, and gene F20Hp encoding isozyme DDO-3 [Katane 2010b]; at least three genes encoding functional DDO isozymes DDO-1, DDO-2, and DDO-3 [Katane 2010c]; ddo-1 (O45307) (isoform DDO1) [Katane 2020]; ddo-3 (O01739) (isoform DDO3) [Saitoh 2019]
Natural substrates and products in Caenorhabditis elegans: D-Asp + H2O + O2 -> oxaloacetate + NH3 + H2O2 [Katane 2010b]; D-Glu + H2O + O2 -> 2-oxoglutarate + NH3 + H2O2 (preferred substrate) [Katane 2010b]; N-methyl-D-Asp + H2O + O2 -> oxaloacetate + methylamine + H2O2 [Katane 2010b]; D-aspartate + H2O + O2 -> oxaloacetate + NH3 + H2O2 [Katane 2010c]; D-glutamate + H2O + O2 -> 2-oxoglutarate + NH3 + H2O2 (preferred substrate. It is possible that excess amounts of D-Glu are as toxic for Caenorhabditis elegans as they are for the silkworm, and that Caenorhabditis elegans needs DDOs to deaminate D-Glu and thereby neutralize the toxicity of diet-derived D-Glu) [Katane 2010c]; H2O2 that is generated in the enzymatic reaction catalyzed by Caenorhabditis elegans DDO-1 and DDO-2 is conceivably degraded by catalase colocalized with each DDO [Katane 2010c]; N-methyl-D-aspartate + H2O + O2 -> oxaloacetate + methylamine + H2O2 [Katane 2010c]
Substrates and products in Caenorhabditis elegans: D-alanine + H2O + O2 -> ? (C47Ap exhibits 4.5% activity and F18Ep exhibits 2.8% activity compared to D-aspartate as substrate) [Katane 2007a]; D-arginine + H2O + O2 -> ? (C47Ap exhibit less than 0.1% activity compared to D-aspartate as substrate) [Katane 2007a]; D-asparagine + H2O + O2 -> ? (C47Ap exhibits 17% activity and F18Ep exhibits 6.1% activity compared to D-aspartate as substrate) [Katane 2007a]; D-aspartate + H2O + O2 -> oxaloacetate + NH3 + H2O2 (100% activity) [Katane 2007a]; D-aspartate + H2O + O2 -> oxaloacetate + NH3 + H2O2 (at least two genes encoding functional DASPOs (C47Ap and F18Ep). The two DASPOs differ in their substrate specificities and possibly also in their subcellular localization) [Katane 2007a]; D-glutamate + H2O + O2 -> 2-oxoglutarate + NH3 + H2O2 (activity is 2.5fold higher than with D-Asp, F18E3.7a gene product) [Katane 2007a]; D-glutamate + H2O + O2 -> 2-oxoglutarate + NH3 + H2O2 (activity is 67% of the activity with D-Asp, C47A10.5 gene product) [Katane 2007a]; D-glutamate + H2O + O2 -> 2-oxoglutarate + NH3 + H2O2 (at least two genes encoding functional DASPOs (C47Ap and F18Ep). The two DASPOs differ in their substrate specificities and possibly also in their subcellular localization) [Katane 2007a]; D-glutamate + H2O + O2 -> 2-oxoglutarate + NH3 + H2O2 (C47Ap exhibits 247% activity and F18Ep exhibits 67% activity compared to D-aspartate as substrate) [Katane 2007a]; D-methionine + H2O + O2 -> ? (C47Ap exhibits 3.8% activity and F18Ep exhibits 2.4% activity compared to D-aspartate as substrate) [Katane 2007a]; L-asparagine + H2O + O2 -> ? (C47Ap exhibits 2.6% activity and F18Ep exhibits less than 0.1% activity compared to D-aspartate as substrate) [Katane 2007a]; L-glutamine + H2O + O2 -> ? (C47Ap exhibits 1.3% activity and F18Ep exhibits 0.3% activity compared to D-aspartate as substrate) [Katane 2007a]; no detectable activity with L-alanine, L-methionine, and L-arginine [Katane 2007a]; N-methyl-D-asparagine + H2O + O2 <=> ? [Katane 2007a]; N-methyl-D-aspartate + H2O + O2 -> oxaloacetate + CH3NH2 + H2O2 (activity is 1.1fold higher than with D-Asp, C47A10.5 gene product) [Katane 2007a]; N-methyl-D-aspartate + H2O + O2 -> oxaloacetate + CH3NH2 + H2O2 (activity is 3.1fold higher than with D-Asp, F18E3.7a gene product) [Katane 2007a]; N-methyl-D-aspartate + H2O + O2 -> oxaloacetate + CH3NH2 + H2O2 (C47Ap exhibits 313% activity and F18Ep exhibits 110% activity compared to D-aspartate as substrate) [Katane 2007a]
Substrates and products in Caenorhabditis elegans: N-methyl-L-asparagine + H2O + O2 -> ? (C47Ap exhibits 6.7% activity and F18Ep exhibits 1.1% activity compared to D-aspartate as substrate) [Katane 2007a]; all Caenorhabditis elegans DDOs exhibit the highest catalytic efficiency for D-Glu, but their efficiencies differ considerably for D-Glu, D-Asp, and NMDA. The isozymes show only very low or undetectable levels of activity against the neutral and basic D-amino acids and no activity with L-amino acids and N-methyl-L-Asp [Katane 2010b]; D-aspartate + H2O + O2 -> oxaloacetate + NH3 + H2O2 (in the first step of the reaction, which is the only enzymatic step of the whole reaction scheme, DDO catalyzes the dehydrogenation of a D-amino acid to generate the corresponding imino acid, coupled with the reduction of FAD. Subsequently, FAD reoxidizes spontaneously in the presence of O2, producing H2O2, while the imino acid nonenzymatically hydrolyzes to 2-oxo acid and NH3) [Katane 2010c]; D-glutamate + H2O + O2 -> 2-oxoglutarate + NH3 + H2O2 (preferred substrate) [Katane 2010c]; in contrast to the mammalian and Cryptococcus humicola DDOs, the three kinds of Caenorhabditis elegans DDOs show relatively higher catalytic efficiency against D-Glu than against D-Asp and NMDA [Katane 2010c]; D-aspartate + H2O + O2 -> oxaloacetate + H2O2 + NH3 [Katane 2020]; D-glutamate + H2O + O2 -> 2-oxoglutarate + NH3 + H2O2 [Katane 2020]; no substrates: D-Asn, D-Gln, D-Ser, D-Thr, D-Tyr, D-Ala, D-Val, D-Leu, D-Ile, D-Pro, D-Phe, D-Met, D-Trp, D-Cys, D-Lys, D-Arg, D-His, L-Asp, L-Glu, LAsn, L-Gln, L-Ser, L-Thr, L-Tyr, L-Ala, L-Val, L-Leu, L-Ile, L-Pro, L-Phe, L-Met, L-Trp, L-Cys, L-Lys, L-Arg, L-His, and Gly [Katane 2020]
Cofactors in Caenorhabditis elegans: FAD [Katane 2007a, Katane 2010b]; FAD (one molecule of FAD is noncovalently bound to one molecule of DDO) [Katane 2010c]; FAD (flavoprotein with a noncovalently but tightly attached FAD) [Katane 2020]
Inhibitors (-) in Caenorhabditis elegans: malonate [Katane 2010c]; meso-tartrate [Katane 2010c]; thiolactomycin [Katane 2010c]
KM in Caenorhabditis elegans: 0.23 mM for D-glutamate (37°C, pH 8.3, C47A10.5 gene product) [Katane 2007a]; 0.23 mM for D-glutamate (recombinant C47Ap protein, in 40 mM sodium diphosphate buffer (pH 8.3), at 37°C) [Katane 2007a]; 0.25 mM for D-glutamate (37°C, pH 8.3, F18E3.7a gene product) [Katane 2007a]; 0.25 mM for D-glutamate (recombinant F18Ep protein, in 40 mM sodium diphosphate buffer (pH 8.3), at 37°C) [Katane 2007a]; 0.38 mM for D-Aspartate (37°C, pH 8.3, F18E3.7a gene product) [Katane 2007a]; 0.38 mM for D-asparagine (recombinant F18Ep protein, in 40 mM sodium diphosphate buffer (pH 8.3), at 37°C) [Katane 2007a]; 0.84 mM for N-Methyl-D-aspartate (37°C, pH 8.3, C47A10.5 gene product) [Katane 2007a]; 0.84 mM for N-methyl-D-asparagine (recombinant C47Ap protein, in 40 mM sodium diphosphate buffer (pH 8.3), at 37°C) [Katane 2007a]; 1.84 mM for N-Methyl-D-aspartate (37°C, pH 8.3, F18E3.7a gene product) [Katane 2007a]; 1.84 mM for N-methyl-D-asparagine (recombinant F18Ep protein, in 40 mM sodium diphosphate buffer (pH 8.3), at 37°C) [Katane 2007a]; 2.02 mM for D-Aspartate (37°C, pH 8.3, C47A10.5 gene product) [Katane 2007a]; 2.02 mM for D-asparagine (recombinant C47Ap protein, in 40 mM sodium diphosphate buffer (pH 8.3), at 37°C) [Katane 2007a]; kinetics in comparison to the human DDO, overview [Katane 2010b]; 0.68 mM for D-Glu (pH 8.3, 37°C, recombinant DDO-3) [Katane 2010b]; 0.8 mM for D-Glu (pH 8.3, 37°C, recombinant DDO-2) [Katane 2010b]; 1.06 mM for D-Glu (pH 8.3, 37°C, recombinant DDO-1) [Katane 2010b]; 3.81 mM for D-Asp (pH 8.3, 37°C, recombinant DDO-3) [Katane 2010b]; 4.2 mM for D-Asp (pH 8.3, 37°C, recombinant DDO-2) [Katane 2010b]; 5.54 mM for D-Asp (pH 8.3, 37°C, recombinant DDO-1) [Katane 2010b]; 8.87 mM for N-methyl-D-Asp (pH 8.3, 37°C, recombinant DDO-3) [Katane 2010b]; 9.23 mM for N-methyl-D-Asp (pH 8.3, 37°C, recombinant DDO-2) [Katane 2010b]; 14.6 mM for N-methyl-D-Asp (pH 8.3, 37°C, recombinant DDO-1) [Katane 2010b]
kcat in Caenorhabditis elegans: 2.11 s-1 for D-glutamate (37°C, pH 8.3, F18E3.7a gene product) [Katane 2007a]; 2.11 s-1 for D-glutamate (recombinant F18Ep protein, in 40 mM sodium diphosphate buffer (pH 8.3), at 37°C) [Katane 2007a]; 3 s-1 for N-Methyl-D-aspartate (37°C, pH 8.3, F18E3.7a gene product) [Katane 2007a]; 3 s-1 for N-methyl-D-asparagine (recombinant F18Ep protein, in 40 mM sodium diphosphate buffer (pH 8.3), at 37°C) [Katane 2007a]; 3.07 s-1 for D-Aspartate (37°C, pH 8.3, F18E3.7a gene product) [Katane 2007a]; 3.07 s-1 for D-asparagine (recombinant F18Ep protein, in 40 mM sodium diphosphate buffer (pH 8.3), at 37°C) [Katane 2007a]; 3.13 s-1 for D-Aspartate (37°C, pH 8.3, C47A10.5 gene product) [Katane 2007a]; 4.29 s-1 for D-asparagine (recombinant C47Ap protein, in 40 mM sodium diphosphate buffer (pH 8.3), at 37°C) [Katane 2007a]; 5.31 s-1 for D-glutamate (37°C, pH 8.3, C47A10.5 gene product) [Katane 2007a]; 5.31 s-1 for D-glutamate (recombinant C47Ap protein, in 40 mM sodium diphosphate buffer (pH 8.3), at 37°C) [Katane 2007a]; 6.13 s-1 for N-Methyl-D-aspartate (37°C, pH 8.3, C47A10.5 gene product) [Katane 2007a]; 6.13 s-1 for N-methyl-D-asparagine (recombinant C47Ap protein, in 40 mM sodium diphosphate buffer (pH 8.3), at 37°C) [Katane 2007a]; 0.76 s-1 for D-Glu (pH 8.3, 37°C, recombinant DDO-3) [Katane 2010b]; 1.52 s-1 for N-methyl-D-Asp (pH 8.3, 37°C, recombinant DDO-3) [Katane 2010b]; 2.51 s-1 for D-Asp (pH 8.3, 37°C, recombinant DDO-3) [Katane 2010b]; 3.01 s-1 for D-Glu (pH 8.3, 37°C, recombinant DDO-2) [Katane 2010b]; 6.04 s-1 for N-methyl-D-Asp (pH 8.3, 37°C, recombinant DDO-2) [Katane 2010b]; 9.49 s-1 for D-Asp (pH 8.3, 37°C, recombinant DDO-2) [Katane 2010b]; 26.1 s-1 for D-Asp (pH 8.3, 37°C, recombinant DDO-1) [Katane 2010b]; 35.4 s-1 for D-Glu (pH 8.3, 37°C, recombinant DDO-1) [Katane 2010b]; 84.5 s-1 for N-methyl-D-Asp (pH 8.3, 37°C, recombinant DDO-1) [Katane 2010b]
kcat/KM in Caenorhabditis elegans: 172 mM-1 s-1 for N-methyl-D-Asp (pH 8.3, 37°C, recombinant DDO-3) [Katane 2010b]; 654 mM-1 s-1 for N-methyl-D-Asp (pH 8.3, 37°C, recombinant DDO-2) [Katane 2010b]; 658 mM-1 s-1 for D-Asp (pH 8.3, 37°C, recombinant DDO-3) [Katane 2010b]; 1117 mM-1 s-1 for D-Glu (pH 8.3, 37°C, recombinant DDO-3) [Katane 2010b]; 1117 mM-1 s-1 for D-Glu (pH 8.3, 37°C,recombinant DDO-3) [Katane 2010b]; 2258 mM-1 s-1 for D-Asp (pH 8.3, 37°C, recombinant DDO-2) [Katane 2010b]; 3759 mM-1 s-1 for D-Glu (pH 8.3, 37°C, recombinant DDO-2) [Katane 2010b]; 3759 mM-1 s-1 for D-Glu (pH 8.3, 37°C,recombinant DDO-2) [Katane 2010b]; 4712 mM-1 s-1 for D-Asp (pH 8.3, 37°C, recombinant DDO-1) [Katane 2010b]; 5787 mM-1 s-1 for N-methyl-D-Asp (pH 8.3, 37°C, recombinant DDO-1) [Katane 2010b]; 33440 mM-1 s-1 for D-Glu (pH 8.3, 37°C, recombinant DDO-1) [Katane 2010b]
Specific activity in Caenorhabditis elegans: 44 µmol/min/mg (substrate D-aspartate, pH 8.3, 37°C) [Katane 2020]; 65.3 µmol/min/mg (substrate D-glutamate, pH 8.3, 37°C) [Katane 2020]
Function in Caenorhabditis elegans: physiological function (D-Asp oxidase is a FAD-containing flavoprotein that catalyzes the oxidative deamination of D-amino acids with O2 to generate the corresponding 2-oxo acids, along with H2O2 and NH3. DDO is highly specific for acidic D-amino acids, such as D-Asp, N-methyl-D-Asp, and D-Glu) [Katane 2010b]; physiological function (the isoform responsible for in vivo metabolism of D-glutamate is DDO3, which is also required for normal self-fertility, hatching, and lifespan) [Saitoh 2019]

References:
[Yamada 1996] Yamada, R.h.; Ujiie, H.; Kera, Y.; Nakase, T.; Kitagawa, K.; Imasaka, T.; Arimoto, K.; Takahashi, M.; Matsumura, Y. Purification and properties of D-aspartate oxidase from Cryptococcus humicolus UJ1 (1996), Biochim. Biophys. Acta, 1294, 153-158.
[D'Aniello 1993a] D'Aniello, A.; D'Onofrio, G.; Pischetola, M.; D'Aniello, G.; Vetere, A.; Petrucelli, L.; Fisher, G.H. Biological role of D-amino acid oxidase and D-aspartate oxidase. Effects of D-amino acids (1993), J. Biol. Chem., 268, 26941-26949.
[Takahashi 2004] Takahashi, S.; Takahashi, T.; Kera, Y.; Matsunaga, R.; Shibuya, H.; Yamada, R.H. Cloning and expression in Escherichia coli of the D-aspartate oxidase gene from the yeast Cryptococcus humicola and characterization of the recombinant enzyme (2004), J. Biochem., 135, 533-540.
[Katane 2007a] Katane, M.; Seida, Y.; Sekine, M.; Furuchi, T.; Homma, H. Caenorhabditis elegans has two genes encoding functional D-aspartate oxidases (2007), FEBS J., 274, 137-149.
[Takahashi 2005] Takahashi, S.; Kakuichi, T.; Fujii, K.; Kera, Y.; Yamada, R. Physiological role of D-aspartate oxidase in the assimilation and detoxification of D-aspartate in the yeast Cryptococcus humicola (2005), Yeast, 22, 1203-1212.
[Katane 2007b] Katane, M.; Furuchi, T.; Sekine, M.; Homma, H. Molecular cloning of a cDNA encoding mouse D-aspartate oxidase and functional characterization of its recombinant proteins by site-directed mutagenesis (2007), Amino Acids, 32, 69-78.
[Katane 2008] Katane, M.; Hanai, T.; Furuchi, T.; Sekine, M.; Homma, H. Hyperactive mutants of mouse D-aspartate oxidase: mutagenesis of the active site residue serine 308 (2008), Amino Acids, 35, 75-82.
[Huang 2008] Huang, A.S.; Lee, D.A.; Blackshaw, S. D-Aspartate and D-aspartate oxidase show selective and developmentally dynamic localization in mouse retina (2008), Exp. Eye Res., 86, 704-709.
[Katane 2010a] Katane, M.; Saitoh, Y.; Hanai, T.; Sekine, M.; Furuchi, T.; Koyama, N.; Nakagome, I.; Tomoda, H.; Hirono, S.; Homma, H. Thiolactomycin inhibits D-aspartate oxidase: a novel approach to probing the active site environment (2010), Biochimie, 92, 1371-1378.
[Katane 2010b] Katane, M.; Saitoh, Y.; Seida, Y.; Sekine, M.; Furuchi, T.; Homma, H.; Chem. Biodivers. 7, 1424-1434 (2010) Comparative characterization of three D-aspartate oxidases and one D-amino acid oxidase from Caenorhabditis elegans
[Katane 2010c] Katane, M.; Homma, H. D-aspartate oxidase: The sole catabolic enzyme acting on free D-aspartate in mammals (2010), Chem. Biodivers., 7, 1435-1449.
[Topo 2010] Topo, E.; Fisher, G.; Sorricelli, A.; Errico, F.; Usiello, A.; DAniello, A. Thyroid hormones and D-aspartic acid, D-aspartate oxidase, D-aspartate racemase, H2O2, and ROS in rats and mice (2010), Chem. Biodivers., 7, 1467-1478.
[Takahashi 2009] Takahashi, S.; Matsumoto, S.; Maruyama, K.; Wakaizumi, A.; Abe, K.; Kera, Y.; Yamada, R. An active-site mutation enhances the catalytic activity of the yeast Cryptococcus humicola D-aspartate oxidase (2009), J. Mol. Catal. B, 61, 235-240.
[Kato 2012] Kato, S.; Ikuta, T.; Hemmi, H.; Takahashi, S.; Kera, Y.; Yoshimura, T. Enzymatic assay for D-aspartic acid using D-aspartate oxidase and oxaloacetate decarboxylase (2012), Biosci. Biotechnol. Biochem., 76, 2150-2152.
[Katane 2015a] Katane, M.; Kawata, T.; Nakayama, K.; Saitoh, Y.; Kaneko, Y.; Matsuda, S.; Saitoh, Y.; Miyamoto, T.; Sekine, M.; Homma, H. Characterization of the enzymatic and structural properties of human D-aspartate oxidase and comparison with those of the rat and mouse enzymes (2015), Biol. Pharm. Bull., 38, 298-305 .
[Florio 2017] Florio, E.; Keller, S.; Coretti, L.; Affinito, O.; Scala, G.; Errico, F.; Fico, A.; Boscia, F.; Sisalli, M.J.; Reccia, M.G.; Miele, G.; Monticelli, A.; Scorziello, A.; Lembo, F.; Colucci-DAmato, L.; Minchiotti, G.; Avvedimento, V.E.; Usiello, A.; Cocozza, S.; Chiariotti, L. Tracking the evolution of epialleles during neural differentiation and brain development D-Aspartate oxidase as a model gene (2017), Epigenetics, 12, 41-54 .
[Takahashi 2016] Takahashi, S.; Shimada, K.; Nozawa, S.; Goto, M.; Abe, K.; Kera, Y.; J. Biochem. 159, 371-378 (2016) Possible role of a histidine residue in the substrate specificity of yeast D-aspartate oxidase
[Han 2015] Han, H.; Miyoshi, Y.; Koga, R.; Mita, M.; Konno, R.; Hamase, K. Changes in D-aspartic acid and D-glutamic acid levels in the tissues and physiological fluids of mice with various D-aspartate oxidase activities (2015), J. Pharm. Biomed. Anal., 116, 47-52 .
[Cristino 2015] Cristino, L.; Luongo, L.; Squillace, M.; Paolone, G.; Mango, D.; Piccinin, S.; Zianni, E.; Imperatore, R.; Iannotta, M.; Longo, F.; Errico, F.; Vescovi, A.L.; Morari, M.; Maione, S.; Gardoni, F.; Nistico, R.; Usiello, A. D-aspartate oxidase influences glutamatergic system homeostasis in mammalian brain (2015), Neurobiol. Aging, 36, 1890-1902 .
[Sacchi 2017] Sacchi, S.; Novellis, V.; Paolone, G.; Nuzzo, T.; Iannotta, M.; Belardo, C.; Squillace, M.; Bolognesi, P.; Rosini, E.; Motta, Z.; Frassineti, M.; Bertolino, A.; Pollegioni, L.; Morari, M.; Maione, S.; Errico, F.; Usiello, A. Olanzapine, but not clozapine, increases glutamate release in the prefrontal cortex of freely moving mice by inhibiting D-aspartate oxidase activity (2017), Sci. Rep., 7, 46288 .
[Katane 2018] Katane, M.; Kuwabara, H.; Nakayama, K.; Saitoh, Y.; Miyamoto, T.; Sekine, M.; Homma, H. Rat D-aspartate oxidase is more similar to the human enzyme than the mouse enzyme (2018), Biochim. Biophys. Acta, 1866, 806-812 .
[Katane 2020] Katane, M.; Kuwabara, H.; Nakayama, K.; Saitoh, Y.; Miyamoto, T.; Sekine, M.; Homma, H. Biochemical characterization of d-aspartate oxidase from Caenorhabditis elegans its potential use in the determination of free D-glutamate in biological samples (2020), Biochim. Biophys. Acta, 1868, 140442 .
[Puggioni 2020] Puggioni, V.; Savinelli, A.; Miceli, M.; Molla, G.; Pollegioni, L.; Sacchi, S. Biochemical characterization of mouse D-aspartate oxidase (2020), Biochim. Biophys. Acta, 1868, 140472 .
[Saitoh 2019] Saitoh, Y.; Katane, M.; Miyamoto, T.; Sekine, M.; Sakamoto, T.; Imai, H.; Homma, H. Secreted D-aspartate oxidase functions in C. elegans reproduction and development (2019), FEBS J., 286, 124-138 .